Curated chemical-gene interactions, Comparative Toxicogenomics Database
Organism: Homo sapiens

The compound results in decreased phosphorylation of protein:
- AKT1, CREB1, NUAK1, RPS6, RPS6KB1 (PMID 24568969)
- EIF4EBP1, FOXO1, MTOR, RB1, RBL2 (PMID 26174628)

The compound results in decreased expression of mRNA:
- APAF1, CASP9, CDKN1C, CDKN2A, FADD (PMID 26873845)

The compound results in increased expression of mRNA:
- CCND1, CCNE1, CDC25A, CDK4, RELA (PMID 26873845)

The compound results in increased phosphorylation of protein:
- MAPK1, MAPK12, MAPK3, RAF1 (PMID 24568969)

The compound results in decreased expression of protein:
- CCND1, CDKN1A (PMID 26174628)

The compound results in decreased expression of mRNA alternative form:
- CDKN2A (PMID 26873845)

The compound results in increased cleavage of protein:
- PARP1 (PMID 26174628)

The compound results in increased expression of protein:
- SIRT1 (PMID 26873845)

Interactions in context:
- Gefitinib affects the reaction [the compound results in decreased phosphorylation of AKT1 protein] (PMID 24568969)
- the compound inhibits the reaction [FGF2 protein results in increased phosphorylation of AKT1 protein] (PMID 24568969)
- the compound inhibits the reaction [[PDGFB protein binds to PDGFB protein] which results in increased phosphorylation of AKT1 protein] (PMID 24568969)
- the compound inhibits the reaction [FGF2 protein results in increased phosphorylation of MAPK1 protein] (PMID 24568969)
- the compound inhibits the reaction [FGF2 protein results in increased phosphorylation of MAPK3 protein] (PMID 24568969)
- 2-(4-morpholinyl)-8-phenyl-4H-1-benzopyran-4-one inhibits the reaction [the compound results in increased phosphorylation of MAPK1 protein] (PMID 24568969)
- Gefitinib affects the reaction [the compound results in decreased phosphorylation of MAPK1 protein] (PMID 24568969)
- the compound affects the reaction [[PDGFB protein binds to PDGFB protein] which results in increased phosphorylation of MAPK1 protein] (PMID 24568969)
- the compound results in increased activity of and results in increased phosphorylation of MAPK1 protein (PMID 24568969)
- PTEN protein inhibits the reaction [the compound results in increased phosphorylation of MAPK1 protein] (PMID 24568969)
- Wortmannin inhibits the reaction [the compound results in increased phosphorylation of MAPK1 protein] (PMID 24568969)
- 2-(4-morpholinyl)-8-phenyl-4H-1-benzopyran-4-one inhibits the reaction [the compound results in increased phosphorylation of MAPK3 protein] (PMID 24568969)
- Gefitinib affects the reaction [the compound results in decreased phosphorylation of MAPK3 protein] (PMID 24568969)
- the compound affects the reaction [[PDGFB protein binds to PDGFB protein] which results in increased phosphorylation of MAPK3 protein] (PMID 24568969)
- the compound results in increased activity of and results in increased phosphorylation of MAPK3 protein (PMID 24568969)
- PTEN protein inhibits the reaction [the compound results in increased phosphorylation of MAPK3 protein] (PMID 24568969)
- Wortmannin inhibits the reaction [the compound results in increased phosphorylation of MAPK3 protein] (PMID 24568969)
- the compound results in decreased expression of and results in decreased acetylation of MYC protein (PMID 26873845)
- 2-(4-morpholinyl)-8-phenyl-4H-1-benzopyran-4-one promotes the reaction [the compound results in increased phosphorylation of RAF1 protein] (PMID 24568969)
- Wortmannin promotes the reaction [the compound results in increased phosphorylation of RAF1 protein] (PMID 24568969)

Effects on cell and tissue processes:
- the compound results in increased apoptotic process, in Blood, Cell Line, Tumor (PMID 26174628, 26873845)
- the compound results in increased apoptotic process, in Blood, Tumor Cells, Cultured (PMID 26174628)
- the compound results in increased apoptotic process, in Brain, Cell Line, Tumor (PMID 24568969)
- the compound results in increased cell death, in Blood, Cell Line, Tumor (PMID 26174628, 26873845)
- the compound results in increased cell death, in Blood, Tumor Cells, Cultured (PMID 26873845)
- the compound results in decreased cell population proliferation, in Blood, Cell Line, Tumor (PMID 26174628, 26873845)
- the compound results in decreased cell population proliferation, in Brain, Cell Line, Tumor (PMID 24568969)
- [Gefitinib co-treated with the compound] results in increased negative regulation of mitotic cell cycle, in Brain, Cell Line, Tumor (PMID 24568969)
- the compound results in increased negative regulation of mitotic cell cycle, in Blood, Cell Line, Tumor (PMID 26174628, 26873845)
- the compound results in increased negative regulation of mitotic cell cycle, in Brain, Cell Line, Tumor (PMID 24568969)

Compound: ON123300 (MeSH C000594117)
